Organism: Homo sapiens
Category: Metabolic

## Proteins
Cytochrome P450 3A4 (CYP3A4, P08684)

## Compounds and other labels in the diagram
Liver; Prednisolone

## Summary
Metabolites of sildenafil are predicted with biotransformer.

## References
PMID 35536252

Pathway: Prednisolone acetate Predicted Metabolism Pathway (PW176353)